SynGO synapse annotation of Scrib
Organism: Mus musculus
Type: Gene Ontology causal activity model
Rationale: The authors show that RNAi induced knockdown of Scribble results in decreased uptake of FM 4-64 at Syn-GFP positive puncta after high potassium stimulation (complete unloading of FM4-64 was observed after restimulation).. Experimental description: Hippocampi from embryonic day 18 (E18) rat, E18 mouse, or postnatal day 1 (P1) B6.129-Ctnnb1tm2Kem/KnwJ mouse (JAX Mice and Services, Bar Harbor, ME) were prepared as previously described (Xie et al., 2000) and plated at a density of 130, 170, and 260 cells/mm2, respectively.
Gene products: Scrib

Annotated activities:
1. activity of Scrib [RNAi, cell-based assay, confocal microscopy: PMID 19458197]
   part of: synaptic vesicle endocytosis (occurs in hippocampal formation) [PMID 19458197]